ADRA1B-RAB5A complex, norepinephrine-stimulated
Homo sapiens, CORUM

The Rab GTPase family controls endocytosis, vesicular trafficking, and endosomal fusion. Among their properties is the differential distribution of its members on the surface of various organelles. In the endocytic pathway, Rab5 controls traffic from the plasma membrane to early endosomes, whereas Rab4 and Rab11 regulate rapid and slow recycling from early endosomes to the plasma membrane, respectively. Moreover, Rab7 and Rab9 regulate the traffic from late endosomes to lysosomes and recycling to the trans-Golgi. When alpha1B-adrenergic receptors were stimulated with noradrenaline (norepinephrine), the receptors interacted with proteins present in early endosomes, such as the early endosomes antigen 1, Rab5, Rab4, and Rab11 but not with late endosome markers, such as Rab9 and Rab7. In contrast, sphingosine 1-phosphate stimulation induced rapid and transient alpha1B-adrenergic receptor interaction of relatively small magnitude with Rab5 and a more pronounced and sustained one with Rab9; interaction was also observed with Rab7 (PMID: 25799564).

Synonyms: ADRA1B-RAB5A complex, noradrenalin-stimulated
Functions: endocytosis; G protein-coupled receptor signaling pathway; receptor internalization; adrenergic receptor signaling pathway
Drugs: Norepinephrine stimulated the interaction between the alpha1B-adrenergic receptor and RAB5A (PMID: 25799564).
Cell line: HEK293 cells
Purification: coimmunoprecipitation; fluorescent resonance energy transfer
Reference: PMID 25799564

Subunits (2):
- RAB5A (RAB5A, member RAS oncogene family): Ras-related protein Rab-5A
- ADRA1B (adrenoceptor alpha 1B): Alpha-1B adrenergic receptor
